Caption: Role of miR-433 in regulating cardiac fibrosis. The expression of miR-433 is elevated during cardiac fibrosis via the TGFβ pathway. Two targets of miR-433 have been validated, AZIN1 and JNK1. AZIN1 regulates the TGFβ/Smad3 signalling pathway, but the exact relationship and mechanism requires further study. Regulation of JNK1 (another target of miR-433) has cross-talk with ERK and P38 kinase pathways. Other fibrotic miRNAs predicted to bind to AZIN1 and JNK1 are shown within the green ovals. Dashed arrows to AZIN1 and JNK1 signify that further work is required to assess/validate the contribution of these miRNAs regulating these targets and cardiac fibrosis.
Paper: Therapeutic potential of targeting microRNAs to regulate cardiac fibrosis: miR-433 a new fibrotic player. Jenny Y. Y. Ooi, et al. Ann Transl Med. 2016 Dec;4(24):548. PMC5233506, F1
Pathway figure: Role of miR-433 in regulating cardiac fibrosis
